Possible Homo sapiens genes, matched automatically to the figure's text: PTEN, TSC2, TSC1, RHEB, EIF4E

Caption: The phosphatidylinositol 3-kinase (PI3K)/Akt/mTOR signaling pathway () is one of the most aberrantly activated survival pathway in cancer, making it an important target for drug development., This pathway is negatively regulated by the tumor suppressor protein PTEN. Unlike most cancers, in which PI3K activation is frequently associated with PTEN deletion or mutation, other mechanisms have been reported to activate this pathway in HL, including activation of CD30, CD40, and RANK receptors, mutations in the p85a subunit of the PI3K, and inactivation of PTEN function by phosphorylation.– In vitro experiments demonstrated that inhibition of PI3K, Akt, or mTOR by various small molecules can induce cell cycle arrest, autophagy, and apoptosis in HRS-derived cell lines in vitro.– In addition to a direct antitumor effect, mTOR inhibitors may induce clinical responses by enhancing the immune response and inhibiting angiogenesis.,
Paper: Novel treatment strategies for patients with relapsed classical Hodgkin lymphoma. Adam Jona, et al. Blood Rev. ;24(6):233-238. PMC3181220, Figure 3
Pathway figure: Novel treatment strategies for patients with relapsed classical Hodgkin lymphoma.
